# LGR4
Class: G protein-coupled receptor
Family: LGR4, LGR5, LGR6
Genes: human LGR4; mouse Lgr4; rat Lgr4

Ligands:
Endogenous: R-spondin-1 [RSPO1] (agonist, full agonist, non-selective; pEC50 10.7; human; PMID 21693646)
Endogenous: R-spondin-2 [RSPO2] (agonist, full agonist, non-selective; pEC50 12.5; human; PMID 21693646)
Endogenous: R-spondin-3 [RSPO3] (agonist, full agonist, non-selective; pEC50 10.7; human; PMID 21693646)
Endogenous: R-spondin-4 [RSPO4] (agonist, full agonist, non-selective; pEC50 10.1; human; PMID 21693646)
R-spondin-3 [RSPO3] (agonist, full agonist, non-selective; pKd 8.7; human; PMID 21909076)